dihydromethanopterin reductase [NAD(P)+]
EC 1.5.1.47
Class: Oxidoreductases > Acting on the CH-NH group of donors > With NAD+ or NADP+ as acceptor
Systematic name: 5,6,7,8-tetrahydromethanopterin:NAD(P)+ 5,6-oxidoreductase
Also called: DmrA; H2MPT reductase; 5,6,7,8-tetrahydromethanopterin 5,6-oxidoreductase; dihydromethanopterin reductase

Reaction:
5,6,7,8-tetrahydromethanopterin + NAD(P)+ = 7,8-dihydromethanopterin + NAD(P)H + H+

Reactions in KEGG:
5,6,7,8-Tetrahydromethanopterin + NADP+ <=> 7,8-Dihydromethanopterin + H+ + NADPH (R03388)
5,6,7,8-Tetrahydromethanopterin + NAD+ <=> 7,8-Dihydromethanopterin + NADH + H+ (R10332)

Substrates:
5,6,7,8-tetrahydromethanopterin; NAD+; NADP+

Products:
7,8-dihydromethanopterin; NADH; NADPH; H+

Pathways:
Folate biosynthesis (map00790)

Comment:
The enzyme, characterized from the bacterium Methylobacterium extorquens, is involved in biosynthesis of dephospho-tetrahydromethanopterin. The specific activity with NADH is 15% of that with NADPH at the same concentration [1]. It does not reduce 7,8-dihydrofolate (cf. EC 1.5.1.3, dihydrofolate reductase).

Orthologs:
dihydromethanopterin reductase (dmrA, K17364)

History:
EC 1.5.1.47 created 2013, modified 2014

References:
Caccamo MA et al. Biochemical characterization of a dihydromethanopterin reductase involved in tetrahydromethanopterin biosynthesis in Methylobacterium extorquens AM1. J Bacteriol 186:2068-73 (2004) PMID:15028691
